MNXR182644: Digalactosyldiacylglycerol synthase

Reaction: UDP + 1-18:1-2-16:0-digalactosyldiacylglycerol = UDP-alpha-D-galactose + 1-18:3-2-16:2-monogalactosyldiacylglycerol
Not balanced or not checked.
Compounds:
- UDP (MNXM1102128; chebi:58223), C9H11N2O12P2, charge -3, SMILES O=C1C=CN([C@@H]2O[C@H](COP(=O)([O-])OP(=O)([O-])[O-])[C@@H](O)[C@H]2O)C(=O)N1
- 1-18:1-2-16:0-digalactosyldiacylglycerol (MNXM13871; metacycM:CPD-8160), C49H90O15, charge 0, SMILES CCCCCCCC/C=C\CCCCCCCC(=O)OC[C@H](CO[C@@H]1O[C@H](CO[C@@H]2O[C@H](CO)[C@H](O)[C@H](O)[C@H]2O)[C@H](O)[C@H](O)[C@H]1O)OC(=O)CCCCCCCCCCCCCCC
- UDP-alpha-D-galactose (MNXM1104754; chebi:66914), C15H22N2O17P2, charge -2, SMILES O=C1C=CN([C@@H]2O[C@H](COP(=O)([O-])OP(=O)([O-])O[C@H]3O[C@H](CO)[C@H](O)[C@H](O)[C@H]3O)[C@@H](O)[C@H]2O)C(=O)N1
- 1-18:3-2-16:2-monogalactosyldiacylglycerol (MNXM7981; metacycM:CPD-8078), C43H72O10, charge 0, SMILES CC/C=C\C/C=C\C/C=C\CCCCCCCC(=O)OC[C@H](CO[C@@H]1O[C@H](CO)[C@H](O)[C@H](O)[C@H]1O)OC(=O)CCCCC/C=C\C/C=C\CCCCC
EC numbers: 2.4.1.241 (digalactosyldiacylglycerol synthase)

The same reaction in each source database:
- ModelSEED rxn38954 (Digalactosyldiacylglycerol synthase; RXN-1225.c.chlamyexp.CPD-8078_CPD-8160): UDP-galactose + 8 H+ + 1-(9Z,12Z,15Z-octadecatrienoyl)-2-(7Z,10Z-hexadecadienoyl)-3-O-beta-D-galactosyl-sn-glycerol = UDP + 1-18:1-2-16:0-digalactosyldiacylglycerol
